dioleoylphosphatidic acid
Sus scrofa, Comparative Toxicogenomics Database, MeSH C037657

Effects on cell and tissue processes:
- [deoxynivalenol affects regulation of cellular metabolic process] which results in decreased abundance of dioleoylphosphatidic acid, in Intestinal Mucosa, Cell Line (PMID 35307453)
